macf1a (ZFIN:ZDB-GENE-030131-3606)
GO-CAM causal activity model. Organism: Danio rerio.

Annotated activities:
- macf1a acts causally upstream of or within axis specification [mutant phenotype: PMID 21219859]
- macf1a acts causally upstream of or within oocyte animal/vegetal axis specification [mutant phenotype: PMID 20808893]